VEGF signaling pathway
Source: PANTHER, through Pathway Commons. Organism: Homo sapiens.
Pathway Commons derived these pairs by rule from the database's reactions. Any PMIDs belong to those reactions, and may not test the pair.

Binary relations derived from the pathway's reactions:
1-phosphatidyl-1D-myo-inositol 3,4,5-trisphosphate affects AKT1 [PMID 13678960, 17373657, 17988211]; ARHGAP1, ARHGAP8, PRR5, RAC1, RAC2, RAC3.
diglyceride affects PRKCA, PRKCB, PRKCG, PRKCH, PRKCI, PRKCZ [PMID 13678960]; PRKCD [PMID 11399424, 11749377, 13678960, 16216232, 16678913]; PRKCE [PMID 11749377, 13678960, 16678913]; PRKCQ [PMID 13678960, 15221855, 15343367]; PRKD1, PRKD2, PRKD3.
calcium(2+) affects NOS3, PLA2G4A, PRKCA, PRKCB, PRKCD, PRKCE, PRKCG, PRKCH, PRKCI, PRKCQ, PRKCZ, PRKD1, PRKD2, PRKD3, SPHK2; SPHK1 [PMID 12391145, 14532121].
AKT1 changes the state of CASP9 [PMID 9812896, 16985072, 18840507, 21655183, 25063029, 25094029 and 1 more]; NOS3 [PMID 10376602, 10376603, 10671564, 10908731, 11029403, 11044445 and 113 more].
ARAF changes the state of MAP2K1 [PMID 7565670, 7565795, 7731720, 7731726, 7929275, 7935411 and 144 more]; MAP2K2 [PMID 7565670, 7565795, 7731720, 7929275, 7935411, 8051079 and 39 more].
BRAF changes the state of MAP2K1 [PMID 1330321, 7565670, 7565795, 7706312, 7731720, 7731726 and 191 more]; MAP2K2 [PMID 7565670, 7565795, 7706312, 7731720, 7760801, 7760835 and 136 more].
HRAS changes the state of ARAF [PMID 7758431, 11399424, 12461567, 15220003, 15221855, 15541651 and 5 more]; BRAF [PMID 1386920, 7758431, 8073291, 8601312, 9560161, 11278445 and 39 more]; RAF1 [PMID 1386920, 1639773, 1708096, 1990291, 1996324, 7758431 and 49 more].
KDR changes the state of MAPK14 [PMID 9393975, 10744763, 13678960, 14724572, 15686620]; PIK3C2A, PIK3C2B, PIK3C3, PIK3CA, PIK3CB, PIK3CD, PIK3CG, PIK3R1, PIK3R2, PIK3R3, SH2D2A, SHC2; PLCG1 [PMID 1374684, 1381348, 1656221, 2466336, 2833705, 7517665 and 152 more]; PLCG2 [PMID 1374684, 1381348, 2466336, 2833705, 7517665, 7543144 and 135 more]; PTK2 [PMID 7529876, 9182576, 10640419, 11054866, 11696015, 12391143 and 6 more].
MAP2K1 changes the state of MAPK1 [PMID 1330321, 1381507, 3287375, 7559390, 7651428, 7898932 and 983 more]; MAPK3 [PMID 1330321, 1381507, 1835084, 3287375, 7535768, 7559390 and 1109 more].
MAP2K2 changes the state of MAPK1 [PMID 1330321, 1381507, 3287375, 7559390, 7651428, 7898932 and 154 more]; MAPK3 [PMID 1330321, 1381507, 1835084, 3287375, 7535768, 7559390 and 1099 more].
MAPK1 changes the state of ETS1 [PMID 8552081, 8761310, 9864370, 10358095, 11739801, 11782450 and 13 more]; HIF1A [PMID 16954218, 18687685, 21712546, 22617229, 24719451, 25159151 and 4 more]; PLA2G4A [PMID 7766652, 8381049, 8636128, 9468497, 11737068, 12370087 and 14 more].
MAPK14 changes the state of MAPKAPK2 [PMID 8622688, 8626550, 8774846, 8846784, 9169478, 9393975 and 43 more]; MAPKAPK3 [PMID 8622688, 8626550, 8774846, 8846784, 9393975, 11369257 and 5 more].
MAPK3 changes the state of ETS1 [PMID 8552081, 10358095, 11782450, 11948414, 15082862, 15572696 and 1 more]; HIF1A, PLA2G4A.
MAPKAPK2 changes the state of CRYAA, CRYAB; HSPB1 [PMID 1332886, 1730670, 7750577, 8626550, 9628874, 10383393 and 136 more].
MAPKAPK3 changes the state of CRYAA, CRYAB; HSPB1 [PMID 1332886, 1730670, 7750577, 8626550, 9628874, 10383393 and 121 more].
NRAS changes the state of ARAF [PMID 7758431, 11399424, 12461567, 15220003, 15221855, 15541651 and 5 more]; BRAF [PMID 1386920, 7758431, 8073291, 8601312, 9560161, 11278445 and 39 more]; RAF1 [PMID 1386920, 1639773, 1708096, 1990291, 1996324, 7758431 and 45 more].
Each of PLCB1, PLCB2, PLCB3 changes the state of PRKCA [PMID 1319997, 1333955, 1374290, 1376928, 1599430, 1644792 and 68 more]; PRKCB [PMID 1319997, 1333955, 1374290, 1376928, 1599430, 1644792 and 60 more]; PRKCD [PMID 1319997, 1333955, 1374290, 1376928, 1599430, 1644792 and 69 more]; PRKCE [PMID 1319997, 1333955, 1374290, 1376928, 1599430, 1644792 and 60 more]; PRKCG [PMID 1319997, 1333955, 1374290, 1376928, 1599430, 1644792 and 51 more]; PRKCH [PMID 1319997, 1333955, 1374290, 1376928, 1599430, 1644792 and 48 more]; PRKCI, PRKD1, PRKD2, PRKD3; PRKCQ [PMID 1319997, 1333955, 1374290, 1376928, 1599430, 1644792 and 62 more]; PRKCZ [PMID 7612269, 8034732, 11048639, 11118617, 11395409, 16861033].
PLCB4 changes the state of PRKCA [PMID 1333955, 1644792, 2550068, 2841328, 7612269, 7890667 and 26 more]; PRKCB [PMID 1333955, 1644792, 2550068, 2841328, 7612269, 7890667 and 24 more]; PRKCD [PMID 1333955, 1644792, 2550068, 2841328, 7499357, 7612269 and 29 more]; PRKCE [PMID 1333955, 1644792, 2550068, 2841328, 7612269, 7890667 and 20 more]; PRKCG [PMID 1333955, 1644792, 2550068, 2841328, 7890667, 8407970 and 15 more]; PRKCH [PMID 1333955, 1644792, 2550068, 2841328, 7890667, 8407970 and 14 more]; PRKCI, PRKD1, PRKD2, PRKD3; PRKCQ [PMID 1333955, 1644792, 2550068, 2841328, 7612269, 7890667 and 22 more]; PRKCZ [PMID 7612269, 8034732, 11048639, 11118617, 11395409, 16861033].
Each of PLCD1, PLCE1, PLCZ1 changes the state of PRKCA [PMID 1333955, 1644792, 2550068, 2841328, 7890667, 8407970 and 21 more]; PRKCB [PMID 1333955, 1644792, 2550068, 2841328, 7890667, 8387275 and 19 more]; PRKCD, PRKCE, PRKCH, PRKCQ [PMID 1333955, 1644792, 2550068, 2841328, 7890667, 8407970 and 14 more]; PRKCG [PMID 1333955, 1644792, 2550068, 2841328, 7890667, 8407970 and 15 more]; PRKCI, PRKCZ, PRKD1, PRKD2, PRKD3.
Each of PLCD4, PLCL1 changes the state of PRKCA, PRKCB, PRKCD, PRKCE, PRKCG, PRKCH, PRKCI, PRKCQ, PRKCZ, PRKD1, PRKD2, PRKD3.
PLCG1 changes the state of PRKCA [PMID 1319997, 1333955, 1644792, 1708307, 2550068, 2558572 and 62 more]; PRKCB [PMID 1319997, 1333955, 1644792, 1708307, 2550068, 2558572 and 54 more]; PRKCD [PMID 1319997, 1333955, 1644792, 1708307, 2550068, 2558572 and 63 more]; PRKCE [PMID 1319997, 1333955, 1644792, 1708307, 2550068, 2558572 and 54 more]; PRKCG [PMID 1319997, 1333955, 1644792, 1708307, 2550068, 2558572 and 45 more]; PRKCH [PMID 1319997, 1333955, 1644792, 1708307, 2550068, 2558572 and 42 more]; PRKCI, PRKD1, PRKD2, PRKD3; PRKCQ [PMID 1319997, 1333955, 1644792, 1708307, 2550068, 2558572 and 56 more]; PRKCZ [PMID 7612269, 8034732, 11048639, 11118617, 11395409, 16861033].
PLCG2 changes the state of PRKCA [PMID 1319997, 1333955, 1334462, 1374290, 1376928, 1599430 and 71 more]; PRKCB [PMID 1319997, 1333955, 1334462, 1374290, 1376928, 1599430 and 63 more]; PRKCD [PMID 1319997, 1333955, 1334462, 1374290, 1376928, 1599430 and 72 more]; PRKCE [PMID 1319997, 1333955, 1334462, 1374290, 1376928, 1599430 and 63 more]; PRKCG [PMID 1319997, 1333955, 1374290, 1376928, 1599430, 1644792 and 51 more]; PRKCH [PMID 1319997, 1333955, 1374290, 1376928, 1599430, 1644792 and 48 more]; PRKCI, PRKD1, PRKD2, PRKD3; PRKCQ [PMID 1319997, 1333955, 1334462, 1374290, 1376928, 1599430 and 65 more]; PRKCZ [PMID 1334462, 2196173, 7612269, 8034732, 11048639, 11118617 and 3 more].
Each of PRKCA, PRKCB, PRKCD, PRKCZ changes the state of SPHK1 [PMID 12391145, 14532121]; SPHK2.
Each of PRKCE, PRKCG, PRKCH, PRKCI, PRKD2, PRKD3 changes the state of SPHK1, SPHK2.
PRKCQ changes the state of SPHK1 [PMID 1883394, 8125934, 9846481, 10463951, 10677043, 11287959 and 11 more]; SPHK2.
PRKD1 changes the state of SPHK1; SPHK2 [PMID 17635916].
PTK2 changes the state of LPXN, TGFB1I1; PXN [PMID 7493940, 7510708, 7527052, 7561682, 7615549, 7963537 and 100 more].
RAF1 changes the state of MAP2K1 [PMID 1330321, 7565670, 7565795, 7706312, 7731720, 7731726 and 200 more]; MAP2K2 [PMID 7565670, 7565795, 7706312, 7731720, 7760801, 7760835 and 78 more].
SPHK1 changes the state of HRAS, NRAS [PMID 10802064, 12391145, 12728273, 12776187].
SPHK2 changes the state of HRAS, NRAS.
VEGFA changes the state of MAPK14 [PMID 9393975, 10744763, 14724572, 15686620]; PIK3C2A, PIK3C2B, PIK3CA, PIK3CB, PIK3CD, PIK3CG, PIK3R1, PIK3R2, PIK3R3, SH2D2A, SHC2; PIK3C3 [PMID 20525898, 31162603]; PLCG1 [PMID 1374684, 1381348, 1656221, 2466336, 2833705, 7517665 and 152 more]; PLCG2 [PMID 1374684, 1381348, 2466336, 2833705, 7517665, 7543144 and 135 more]; PTK2 [PMID 7529876, 9182576, 10640419, 11054866, 11181820, 11329530 and 73 more].
Each of ITPR1, ITPR2, ITPR3 catalyses a step that precedes the step catalysed by AKT1, MAPK1, MAPK3.
1-phosphatidyl-1D-myo-inositol 3,4,5-trisphosphate is consumed under control of INPPL1 [PMID 9824312]; PIK3C2A, PIK3C2B, PIK3C3, PIK3CG, PIK3R1, PIK3R2, PIK3R3, PIK3R5; PIK3CA, PIK3CB, PIK3CD [PMID 15653324, 15734146, 16307172, 17373657, 17641274, 18226095 and 1 more]; PTEN [PMID 9593664, 15653324, 15734146, 16307172, 17373657, 17641274 and 2 more].
1-phosphatidyl-1D-myo-inositol 4,5-bisphosphate is consumed under control of PLCB1 [PMID 11672421, 11752597, 15219998, 15343367, 17376402]; PLCB2 [PMID 1644792, 11672421, 11752597, 15219998, 15343367, 17376402]; PLCB3, PLCB4 [PMID 1644792, 2167438, 7607669, 7612006, 7633416, 7789993 and 21 more]; PLCD1 [PMID 1644792, 2167438, 7607669, 7612006, 7633416, 7789993 and 17 more]; PLCD4, PLCE1, PLCL1, PLCZ1 [PMID 1644792, 2167438, 7607669, 7612006, 7633416, 7789993 and 16 more]; PLCG1 [PMID 1644792, 2167438, 7486687, 7607669, 7612006, 7633416 and 27 more]; PLCG2 [PMID 1644792, 2167438, 7607669, 7612006, 7633416, 7789993 and 26 more].
1-phosphatidyl-1D-myo-inositol 3,4,5-trisphosphate is used to produce 1-phosphatidyl-1D-myo-inositol 4,5-bisphosphate [PMID 15653324, 15734146, 16307172, 16899554, 17364197, 17373657 and 6 more].
1-phosphatidyl-1D-myo-inositol 4,5-bisphosphate is used to produce 1D-myo-inositol 1,4,5-trisphosphate [PMID 7486687, 10579907, 11399424, 11672421, 11752597, 13678960 and 5 more]; diglyceride [PMID 1644792, 2167438, 7486687, 7607669, 7612006, 7633416 and 28 more].
Each of INPPL1, PIK3C2A, PIK3C2B, PIK3C3, PIK3CG, PIK3R1, PIK3R2, PIK3R3, PIK3R5 controls production of 1-phosphatidyl-1D-myo-inositol 4,5-bisphosphate.
Each of PIK3CA, PIK3CB, PIK3CD controls production of 1-phosphatidyl-1D-myo-inositol 4,5-bisphosphate [PMID 15653324, 15734146, 16307172, 17373657, 17641274, 18226095 and 1 more].
Each of PLCB1, PLCB2 controls production of 1D-myo-inositol 1,4,5-trisphosphate [PMID 1319997, 1328213, 1708307, 2558572, 3144974, 7683662 and 35 more]; diglyceride [PMID 7612269, 8034732, 11048639, 11118617, 11395409, 11672421 and 4 more].
PLCB3 controls production of 1D-myo-inositol 1,4,5-trisphosphate [PMID 1319997, 1328213, 1708307, 2558572, 3144974, 7683662 and 35 more]; diglyceride [PMID 1644792, 2167438, 7607669, 7612006, 7612269, 7633416 and 25 more].
PLCB4 controls production of 1D-myo-inositol 1,4,5-trisphosphate [PMID 11672421, 11752597, 15219998, 15343367, 17376402]; diglyceride [PMID 1644792, 2167438, 7607669, 7612006, 7612269, 7633416 and 25 more].
Each of PLCD1, PLCD4, PLCE1, PLCL1, PLCZ1 controls production of 1D-myo-inositol 1,4,5-trisphosphate; diglyceride [PMID 1644792, 2167438, 7607669, 7612006, 7633416, 7789993 and 16 more].
PLCG1 controls production of 1D-myo-inositol 1,4,5-trisphosphate [PMID 1319997, 1708307, 2558572, 3144974, 7486687, 8050374 and 34 more]; diglyceride [PMID 1644792, 2167438, 7486687, 7607669, 7612006, 7612269 and 31 more].
PLCG2 controls production of 1D-myo-inositol 1,4,5-trisphosphate [PMID 1319997, 1708307, 2558572, 3144974, 8125934, 8316840 and 28 more]; diglyceride [PMID 1334462, 1644792, 2167438, 2196173, 7607669, 7612006 and 31 more].
PTEN controls production of 1-phosphatidyl-1D-myo-inositol 4,5-bisphosphate [PMID 9593664, 15653324, 15734146, 16307172, 17373657, 17641274 and 2 more].
Each of ITPR1, ITPR2, ITPR3 controls transport of the chemical calcium(2+) [PMID 1693919, 11413485, 12471263, 15545263, 16920709, 17429043 and 5 more].
Found in complexes with one another: KDR, VEGFA [PMID 13678960].

Genes (76): AKT1, ARAF, ARHGAP1, ARHGAP8, BRAF, CASP9, CRYAA, CRYAB, ETS1, HIF1A, HRAS, HSPB1, INPPL1, ITPR1, ITPR2, ITPR3, KDR, LPXN, MAP2K1, MAP2K2, MAPK1, MAPK14, MAPK3, MAPKAPK2, MAPKAPK3, NOS3, NRAS, PIK3C2A, PIK3C2B, PIK3C3, PIK3CA, PIK3CB, PIK3CD, PIK3CG, PIK3R1, PIK3R2, PIK3R3, PIK3R5, PLA2G4A, PLCB1, PLCB2, PLCB3, PLCB4, PLCD1, PLCD4, PLCE1, PLCG1, PLCG2, PLCL1, PLCZ1, PRKCA, PRKCB, PRKCD, PRKCE, PRKCG, PRKCH, PRKCI, PRKCQ, PRKCZ, PRKD1, PRKD2, PRKD3, PRR5, PTEN, PTK2, PXN, RAC1, RAC2, RAC3, RAF1, SH2D2A, SHC2, SPHK1, SPHK2, TGFB1I1, VEGFA
Small molecules (5): 1-phosphatidyl-1D-myo-inositol 3,4,5-trisphosphate; 1-phosphatidyl-1D-myo-inositol 4,5-bisphosphate; 1D-myo-inositol 1,4,5-trisphosphate; calcium(2+); diglyceride